Organism: Homo sapiens
Source: MitoCarta3.0 (Rath et al. 2021, PMID:33174596)

Members (2):
- TMEM11 (transmembrane protein 11): (inner membrane)
- TOMM20 (translocase of outer mitochondrial membrane 20): (outer membrane)

Further genes annotated to more specific terms (102):
- AHCYL1 (adenosylhomocysteinase like 1)
- AIFM1 (apoptosis inducing factor mitochondria associated 1)
- AIFM2 (AIF family member 2, ferroptosis suppressor)
- AIFM3 (AIF family member 3)
- APOO (apolipoprotein O)
- APOOL (apolipoprotein O like)
- ARL2 (ARF like GTPase 2)
- ARMC10 (armadillo repeat containing 10)
- ARMCX1 (armadillo repeat containing X-linked 1)
- ARMCX3 (armadillo repeat containing X-linked 3)
- ATAD3A (ATPase family AAA domain containing 3A)
- ATAD3B (ATPase family AAA domain containing 3B)
- ATP5ME (ATP synthase membrane subunit e)
- ATP5MG (ATP synthase membrane subunit g)
- ATP5MK (ATP synthase membrane subunit k)
- BAD (BCL2 associated agonist of cell death)
- BAK1 (BCL2 antagonist/killer 1)
- BAX (BCL2 associated X, apoptosis regulator)
- BBC3 (BCL2 binding component 3)
- BCL2 (BCL2 apoptosis regulator)
- BCL2A1 (BCL2 related protein A1)
- BCL2L1 (BCL2 like 1)
- BCL2L10 (BCL2 like 10)
- BCL2L11 (BCL2 like 11)
- BCL2L13 (BCL2 like 13)
- BCL2L2 (BCL2 like 2)
- BID (BH3 interacting domain death agonist)
- BIK (BCL2 interacting killer)
- BNIP3 (BCL2 interacting protein 3)
- BNIP3L (BCL2 interacting protein 3 like)
- BOK (BCL2 family apoptosis regulator BOK)
- CASP3 (caspase 3)
- CASP8 (caspase 8)
- CASP9 (caspase 9)
- CHCHD2 (coiled-coil-helix-coiled-coil-helix domain containing 2)
- CHCHD3 (coiled-coil-helix-coiled-coil-helix domain containing 3)
- CHCHD6 (coiled-coil-helix-coiled-coil-helix domain containing 6)
- CYCS (cytochrome c, somatic)
- DIABLO (diablo IAP-binding mitochondrial protein)
- DNAJC11 (DnaJ heat shock protein family (Hsp40) member C11)
- DNM1L (dynamin 1L)
- ENDOG (endonuclease G)
- FIS1 (fission, mitochondrial 1)
- FKBP8 (FKBP prolyl isomerase 8)
- FUNDC1 (FUN14 domain containing 1)
- FUNDC2 (FUN14 domain containing 2)
- GHITM (growth hormone inducible transmembrane protein)
- HTRA2 (HtrA serine peptidase 2)
- IFI27 (interferon alpha inducible protein 27)
- IMMT (inner membrane mitochondrial protein)
- MARCHF5 (membrane associated ring-CH-type finger 5)
- MCL1 (MCL1 apoptosis regulator, BCL2 family member)
- MFF (mitochondrial fission factor)
- MFN1 (mitofusin 1)
- MFN2 (mitofusin 2)
- MGARP (mitochondria localized glutamic acid rich protein)
- MICOS10 (mitochondrial contact site and cristae organizing system subunit 10)
- MICOS13 (mitochondrial contact site and cristae organizing system subunit 13)
- MIEF1 (mitochondrial elongation factor 1)
- MIEF2 (mitochondrial elongation factor 2)
- MIGA1 (mitoguardin 1)
- MIGA2 (mitoguardin 2)
- MTCH2 (mitochondrial carrier 2)
- MTFP1 (mitochondrial fission process 1)
- MTFR1 (mitochondrial fission regulator 1)
- MTFR2 (mitochondrial fission regulator 2)
- MTX1 (metaxin 1)
- MTX2 (metaxin 2)
- MTX3 (metaxin 3)
- MUL1 (mitochondrial E3 ubiquitin protein ligase 1)
- MYO19 (myosin XIX)
- NBR1 (NBR1 autophagy cargo receptor)
- NIPSNAP1 (nipsnap homolog 1)
- NIPSNAP2 (nipsnap homolog 2)
- OMA1 (OMA1 zinc metallopeptidase)
- OPA1 (OPA1 mitochondrial dynamin like GTPase)
- PARK7 (Parkinsonism associated deglycase)
- PARL (presenilin associated rhomboid like)
- PGAM5 (PGAM family member 5, mitochondrial serine/threonine protein phosphatase)
- PIGBOS1 (PIGB opposite strand 1)
- PINK1 (PTEN induced kinase 1)
- PLD6 (phospholipase D family member 6)
- PMAIP1 (phorbol-12-myristate-13-acetate-induced protein 1)
- PRKN (parkin RBR E3 ubiquitin protein ligase)
- RAB24 (RAB24, member RAS oncogene family)
- RHOT1 (ras homolog family member T1)
- RHOT2 (ras homolog family member T2)
- RMDN3 (regulator of microtubule dynamics 3)
- RTL10 (retrotransposon Gag like 10)
- SAMM50 (SAMM50 sorting and assembly machinery component)
- SEPTIN4 (septin 4)
- SLC25A46 (solute carrier family 25 member 46)
- SNAP29 (synaptosome associated protein 29)
- SPHK2 (sphingosine kinase 2)
- SPIRE1 (spire type actin nucleation factor 1)
- STX17 (syntaxin 17)
- STYXL1 (serine/threonine/tyrosine interacting like 1)
- SYNJ2BP (synaptojanin 2 binding protein)
- TOMM7 (translocase of outer mitochondrial membrane 7)
- USP30 (ubiquitin specific peptidase 30)
- VDAC1 (voltage dependent anion channel 1)
- VPS13D (vacuolar protein sorting 13 homolog D)

Mitochondrial pathway: Mitochondrial dynamics and surveillance
Parent terms: is a MitoCarta3.0 mitochondrial proteome
Child terms with annotated genes: Cristae formation (11); Fusion (9); Apoptosis (35); Intramitochondrial membrane interactions (9); Organelle contact sites (14); Mitophagy (14); Autophagy (18); Trafficking (7); Fission (15)
